dimethoxyethyl phthalate
Homo sapiens, Comparative Toxicogenomics Database, MeSH C035983

Dimethoxyethyl phthalate results in decreased expression of protein:
- CASP3, NFE2L2, NRF1, PPARGC1A, SIRT1, TFAM (PMID 34214916)

Dimethoxyethyl phthalate results in decreased expression of mRNA:
- MT-ATP6, MT-ATP8, MT-CO1, MT-CO2, MT-CO3 (PMID 34214916)

Dimethoxyethyl phthalate results in increased expression of protein:
- IL1B, IL6, TNF (PMID 34214916)

Dimethoxyethyl phthalate results in increased phosphorylation of protein:
- MAPK1, MAPK3, MAPK8 (PMID 34214916)

Dimethoxyethyl phthalate results in increased expression of mRNA:
- PINK1, PRKN (PMID 34214916)

Dimethoxyethyl phthalate affects the expression of protein:
- HMOX1 (PMID 34214916)

Dimethoxyethyl phthalate affects the expression of mRNA:
- TOMM20 (PMID 34214916)

Interactions in context:
- Acetylcysteine inhibits the reaction [dimethoxyethyl phthalate results in decreased expression of NFE2L2 protein] (PMID 34214916)
- Acetylcysteine inhibits the reaction [dimethoxyethyl phthalate results in decreased expression of TFAM protein] (PMID 34214916)

Effects on cell and tissue processes:
- dimethoxyethyl phthalate results in increased cell death in response to oxidative stress, in Hep G2 Cells (PMID 34214916)
- [dimethoxyethyl phthalate results in increased cellular response to oxidative stress] which results in increased abundance of Reactive Oxygen Species, in Hep G2 Cells (PMID 34214916)
- dimethoxyethyl phthalate results in decreased mitochondrion organization, in Hep G2 Cells, Mitochondria, Liver (PMID 34214916)
- dimethoxyethyl phthalate results in increased positive regulation of autophagy of mitochondrion in response to mitochondrial depolarization, in Hep G2 Cells, Mitochondria, Liver (PMID 34214916)
- dimethoxyethyl phthalate affects regulation of NIK/NF-kappaB signaling, in Hep G2 Cells (PMID 34214916)
- dimethoxyethyl phthalate results in increased regulation of release of cytochrome c from mitochondria, in Hep G2 Cells, Mitochondria, Liver (PMID 34214916)
